Pathway: penicillin G biosynthesis
Organism: Streptomyces griseus

Class: Antibiotic biosynthesis

Sub-pathway: penicillin G from L-alpha-aminoadipate and L-cysteine and L-valine
Step 2 of 3: Isopenicillin N synthase, gene pcbC, UniProt Q54243, EC 1.21.3.1
  N-[(5S)-5-amino-5-carboxypentanoyl]-L-cysteinyl-D-valine + O2 = isopenicillin N + 2 H2O [RHEA:22428]
  Cofactors: Fe cation, L-ascorbate
